Limonene and pinene degradation

93 reactions in ModelSEED biochemistry, ordered through shared intermediates.

1. (-)-Limonene,NADPH:oxygen oxidoreductase (6-hydroxylating) (rxn01786): NADPH + O2 + H+ + Limonene => H2O + NADP + (-)-trans-Carveol. EC 1.14.13.48
2. (-)-trans-Carveol:NADP+ oxidoreductase (rxn02234): NADP + (-)-trans-Carveol <=> NADPH + H+ + Carvol. EC 1.1.1.243; dG'0 2.2 +/- 0.4 kcal/mol (eQuilibrator)
3. carvone reductase (rxn07104): Carvol + AH2 <=> (1R,4R)-Dihydrocarvone + A. EC 1.3.99.25
4. R06380 (rxn04246): (1R,4R)-Dihydrocarvone <=> (1S,4R)-Iso-dihydrocarvone. dG'0 0.0 +/- 0.0 kcal/mol (eQuilibrator)
5. NADPH:oxygen oxidoreductase (rxn04254): (1S,4R)-Iso-dihydrocarvone => (3S,6R)-6-Isopropenyl-3-methyl-2-oxo-oxepanone. EC 1.14.13.105
6. isopropenylmethyloxepan-2-one lactonohydrolase (rxn04257): (3S,6R)-6-Isopropenyl-3-methyl-2-oxo-oxepanone => (5R)-6-Hydroxy-5-isopropenyl-2-methylhexanoate. EC 3.1.1.83
7. (-)-Limonene,NADPH:oxygen oxidoreductase (7-hydroxylating) (rxn01788): NADPH + O2 + H+ + Limonene => H2O + NADP + Perillyl alcohol. EC 1.14.13.49
8. Perillyl-alcohol:NAD+ oxidoreductase (rxn02772): NAD + Perillyl alcohol <=> NADH + H+ + Perillaldehyde. EC 1.1.1.144; dG'0 6.9 +/- 0.3 kcal/mol (eQuilibrator)
9. Aldehyde:NAD+ oxidoreductase (rxn04234): H2O + NAD + Perillaldehyde => NADH + 2 H+ + Perillic acid. EC 1.2.1.3; dG'0 -8.6 +/- 0.4 kcal/mol (eQuilibrator)
10. perillic acid:CoA ligase (ADP-forming) (rxn04235): ATP + CoA + Perillic acid <=> ADP + Phosphate + Perillyl-CoA. EC 6.2.1.-; dG'0 0.7 +/- 0.4 kcal/mol (eQuilibrator)
11. perillic acid:CoA ligase (AMP-forming) (rxn04236): ATP + CoA + Perillic acid <=> PPi + AMP + Perillyl-CoA. EC 6.2.1.-; dG'0 -2.8 +/- 0.4 kcal/mol (eQuilibrator)
12. alpha-Pinene-oxide lyase (decyclizing) (rxn02837): cis-2-Methyl-5-isopropylhexa-2,5-dienal => alpha-Pinene-oxide. EC 5.5.1.10
13. (R)-limonene,NADPH: oxygen oxidoreductase (6-hydroxylating) (rxn04135): NADPH + O2 + H+ + (+)-Limonene => H2O + NADP + (+)-trans-Carveol. EC 1.14.13.80, 1.14.14.53
14. (+)-trans-carveol: NAD+ oxidoreductase (rxn04134): NAD + (+)-trans-Carveol <=> NADH + H+ + Carvol. EC 1.1.1.275; dG'0 2.2 +/- 0.4 kcal/mol (eQuilibrator)
15. 2-hydroxy-4-isopropenylcyclohexane-1-carboxyl-CoA hydro-lyase (rxn04237): 2-Hydroxy-4-isopropenylcyclohexane-1-carboxyl-CoA => H2O + Perillyl-CoA. EC 4.2.1.-; dG'0 -14.5 +/- 0.7 kcal/mol (eQuilibrator)
16. R06374 (rxn04240): (4R,6R)-cis-Carveol => 2 H+ + Carvol. dG'0 -11.3 +/- 0.6 kcal/mol (eQuilibrator)
17. R06375 (rxn04241): (4S,6S)-cis-Carveol => 2 H+ + Carvol. dG'0 -11.3 +/- 0.6 kcal/mol (eQuilibrator)
18. menth-8-en-2-ol:NAD+ oxidoreductase (rxn04242): (1R,2R,4R)-Dihydrocarveol => 2 H+ + (1R,4R)-Dihydrocarvone. EC 1.1.1.296; dG'0 -11.3 +/- 0.6 kcal/mol (eQuilibrator)
19. monocyclic monoterpene ketone monooxygenase (rxn04252): (1R,4R)-Dihydrocarvone => (4R,7R)-4-Isopropenyl-7-methyl-2-oxo-oxepanone. EC 1.14.13.105
20. monoterpene epsilon-lactone hydrolase (rxn04256): (4R,7R)-4-Isopropenyl-7-methyl-2-oxo-oxepanone => (3R)-6-Hydroxy-3-isopropenyl-heptanoate. EC 3.1.1.83
21. R06394 (rxn04260): (3R)-6-Hydroxy-3-isopropenyl-heptanoate => 2 H+ + (3R)-3-Isopropenyl-6-oxoheptanoate. dG'0 -7.1 +/- 0.5 kcal/mol (eQuilibrator)
22. (3R)-3-isopropenyl-6-oxoheptanoate:CoA ligase (ADP-forming) (rxn04262): ATP + CoA + (3R)-3-Isopropenyl-6-oxoheptanoate <=> ADP + Phosphate + (3R)-3-Isopropenyl-6-oxoheptanoyl-CoA. EC 6.2.1.-; dG'0 0.7 +/- 0.4 kcal/mol (eQuilibrator)
23. (3R)-3-isopropenyl-6-oxoheptanoate:CoA ligase (AMP-forming) (rxn04373): ATP + CoA + (3R)-3-Isopropenyl-6-oxoheptanoate <=> PPi + AMP + (3R)-3-Isopropenyl-6-oxoheptanoyl-CoA. EC 6.2.1.-; dG'0 -2.8 +/- 0.4 kcal/mol (eQuilibrator)
24. menth-8-en-2-ol:NAD+ oxidoreductase (rxn04243): (1R,2R,4S)-Iso-dihydrocarveol => 2 H+ + (1R,4S)-Iso-dihydrocarvone. EC 1.1.1.296; dG'0 -11.3 +/- 0.6 kcal/mol (eQuilibrator)
25. carvone reductase (rxn04239): (1R,4S)-Iso-dihydrocarvone => 2 H+ + Carvol. EC 1.3.99.25; dG'0 -14.8 +/- 0.7 kcal/mol (eQuilibrator)
26. menth-8-en-2-ol:NAD+ oxidoreductase (rxn04244): (1R,2S,4R)-Neo-dihydrocarveol => 2 H+ + (1R,4R)-Dihydrocarvone. EC 1.1.1.296; dG'0 -11.3 +/- 0.6 kcal/mol (eQuilibrator)
27. monocyclic monoterpene ketone monooxygenase (rxn39702): NADPH + O2 + H+ + (1R,4R)-Dihydrocarvone => H2O + NADP + (4R,7R)-4-Isopropenyl-7-methyl-2-oxo-oxepanone. EC 1.14.13.105
28. monoterpene epsilon-lactone hydrolase (rxn39706): H2O + (4R,7R)-4-Isopropenyl-7-methyl-2-oxo-oxepanone => H+ + (3R)-6-Hydroxy-3-isopropenyl-heptanoate
29. menth-8-en-2-ol:NAD+ oxidoreductase (rxn04245): (1R,2S,4S)- Neoiso-dihydrocarveol => 2 H+ + (1R,4S)-Iso-dihydrocarvone. EC 1.1.1.296; dG'0 -11.3 +/- 0.6 kcal/mol (eQuilibrator)
30. R06381 (rxn04247): (1R,4S)-Iso-dihydrocarvone <=> (1S,4S)-Dihydrocarvone. dG'0 0.0 +/- 0.0 kcal/mol (eQuilibrator)
31. NADPH:oxygen oxidoreductase (rxn04255): (1S,4S)-Dihydrocarvone => (3S,6S)-6-Isopropenyl-3-methyl-2-oxo-oxepanone. EC 1.14.13.105
32. monoterpene epsilon-lactone hydrolase (rxn04259): (3S,6S)-6-Isopropenyl-3-methyl-2-oxo-oxepanone => (5S)-6-Hydroxy-5-isopropenyl-2-methylhexanoate. EC 3.1.1.83
33. menth-8-en-2-ol:NAD+ oxidoreductase (rxn04248): (1S,2S,4R)-Iso-dihydrocarveol => 2 H+ + (1S,4R)-Iso-dihydrocarvone. EC 1.1.1.296; dG'0 -11.3 +/- 0.6 kcal/mol (eQuilibrator)
34. NADPH:oxygen oxidoreductase (rxn39704): NADPH + O2 + H+ + (1S,4R)-Iso-dihydrocarvone => H2O + NADP + (3S,6R)-6-Isopropenyl-3-methyl-2-oxo-oxepanone
35. isopropenylmethyloxepan-2-one lactonohydrolase (rxn39707): H2O + (3S,6R)-6-Isopropenyl-3-methyl-2-oxo-oxepanone => H+ + (5R)-6-Hydroxy-5-isopropenyl-2-methylhexanoate
36. menth-8-en-2-ol:NAD+ oxidoreductase (rxn04249): (1S,2S,4S)-Dihydrocarveol => 2 H+ + (1S,4S)-Dihydrocarvone. EC 1.1.1.296; dG'0 -11.3 +/- 0.6 kcal/mol (eQuilibrator)
37. NADPH:oxygen oxidoreductase (rxn39705): NADPH + O2 + H+ + (1S,4S)-Dihydrocarvone => H2O + NADP + (3S,6S)-6-Isopropenyl-3-methyl-2-oxo-oxepanone
38. monoterpene epsilon-lactone hydrolase (rxn39708): H2O + (3S,6S)-6-Isopropenyl-3-methyl-2-oxo-oxepanone => H+ + (5S)-6-Hydroxy-5-isopropenyl-2-methylhexanoate
39. menth-8-en-2-ol:NAD+ oxidoreductase (rxn04250): (1S,2R,4R)-Neoiso-dihydrocarveol => 2 H+ + (1S,4R)-Iso-dihydrocarvone. EC 1.1.1.296; dG'0 -11.3 +/- 0.6 kcal/mol (eQuilibrator)
40. menth-8-en-2-ol:NAD+ oxidoreductase (rxn39698): NAD + (1S,2S,4R)-Iso-dihydrocarveol <=> NADH + H+ + (1S,4R)-Iso-dihydrocarvone. dG'0 2.2 +/- 0.4 kcal/mol (eQuilibrator)
41. menth-8-en-2-ol:NAD+ oxidoreductase (rxn39700): NAD + (1S,2R,4R)-Neoiso-dihydrocarveol <=> NADH + H+ + (1S,4R)-Iso-dihydrocarvone. dG'0 2.2 +/- 0.4 kcal/mol (eQuilibrator)
42. menth-8-en-2-ol:NAD+ oxidoreductase (rxn04251): (1S,2R,4S)-Neo-dihydrocarveol => 2 H+ + (1S,4S)-Dihydrocarvone. EC 1.1.1.296; dG'0 -11.3 +/- 0.6 kcal/mol (eQuilibrator)
43. menth-8-en-2-ol:NAD+ oxidoreductase (rxn39699): NAD + (1S,2S,4S)-Dihydrocarveol <=> NADH + H+ + (1S,4S)-Dihydrocarvone. dG'0 2.2 +/- 0.4 kcal/mol (eQuilibrator)
44. menth-8-en-2-ol:NAD+ oxidoreductase (rxn39701): NAD + (1S,2R,4S)-Neo-dihydrocarveol <=> NADH + H+ + (1S,4S)-Dihydrocarvone. dG'0 2.2 +/- 0.4 kcal/mol (eQuilibrator)
45. limonene 1,2-monooxygenase (rxn04264): NADH + O2 + H+ + (+)-Limonene => H2O + NAD + Limonene oxide. EC 1.14.13.107
46. limonene-1,2-epoxide hydrolase (rxn04034): H2O + Limonene oxide <=> Limonene-1,2-diol. EC 3.3.2.8
47. (1S,2S,4R)-menth-8-ene-1,2-diol:NAD+ 2-oxidoreductase (rxn04265): Limonene-1,2-diol => 2 H+ + (1S,4R)-1-Hydroxy-2-oxolimonene. EC 1.1.1.297; dG'0 -11.3 +/- 0.6 kcal/mol (eQuilibrator)
48. (1S,4R)-1-hydroxymenth-8-en-2-one,NADPH:oxygen oxidoreductase (rxn04266): NADPH + O2 + (1S,4R)-1-Hydroxy-2-oxolimonene => H2O + NADP + (3R)-3-Isopropenyl-6-oxoheptanoate. EC 1.14.13.105
49. alpha-Pinene monooxygenase (rxn04269): NADH + O2 + H+ + alpha-Pinene => H2O + NAD + alpha-Pinene-oxide. EC 1.14.13.-, 1.14.13..-, 1.14.13.155
50. cis-2-Methyl-5-isopropylhexa-2,5-dienal dehydrogenase (rxn04270): H2O + NAD + cis-2-Methyl-5-isopropylhexa-2,5-dienal => NADH + 2 H+ + cis-2-Methyl-5-isopropylhexa-2,5-dienoic acid. EC 1.2.1.-; dG'0 -8.6 +/- 0.4 kcal/mol (eQuilibrator)
51. cis-2-Methyl-5-isopropylhexa-2,5-dienoate-CoA ligase (rxn11668): ATP + CoA + cis-2-Methyl-5-isopropylhexa-2,5-dienoic acid <=> PPi + AMP + cis-2-Methyl-5-isopropylhexa-2,5-dienoyl-CoA. EC 6.2.1.-; dG'0 -2.8 +/- 0.4 kcal/mol (eQuilibrator)
52. cis-2-Methyl-5-isopropylhexa-2,5-dienoyl-CoA hydro-lyase (rxn04274): H2O + cis-2-Methyl-5-isopropylhexa-2,5-dienoyl-CoA <=> 3-Hydroxy-2,6-dimethyl-5-methylene-heptanoyl-CoA. EC 4.2.1.17; dG'0 0.2 +/- 0.5 kcal/mol (eQuilibrator)
53. 3-Hydroxy-2,6-dimethyl-5-methylene-heptanoyl-CoA dehydrogenase (rxn04276): NAD + 3-Hydroxy-2,6-dimethyl-5-methylene-heptanoyl-CoA <=> NADH + H+ + 2,6-Dimethyl-5-methylene-3-oxo-heptanoyl-CoA. EC 1.1.-.-; dG'0 6.4 +/- 0.3 kcal/mol (eQuilibrator)
54. 2,6-Dimethyl-5-methylene-3-oxo-heptanoyl-CoA C-acetyltransferase (rxn04277): CoA + 2,6-Dimethyl-5-methylene-3-oxo-heptanoyl-CoA <=> Propionyl-CoA + 3-Isopropylbut-3-enoyl-CoA. EC 2.3.1.-
55. 3-Isopropylbut-3-enoyl-CoA thioesterase (rxn04278): H2O + 3-Isopropylbut-3-enoyl-CoA => CoA + H+ + 3-Isopropylbut-3-enoic acid. EC 3.1.2.-; dG'0 -7.0 +/- 0.4 kcal/mol (eQuilibrator)
56. trans-2-Methyl-5-isopropylhexa-2,5-dienal dehydrogenase (rxn04271): H2O + NAD + trans-2-Methyl-5-isopropylhexa-2,5-dienal => NADH + 2 H+ + trans-2-Methyl-5-isopropylhexa-2,5-dienoic acid. EC 1.2.1.-; dG'0 -8.6 +/- 0.4 kcal/mol (eQuilibrator)
57. trans-2-Methyl-5-isopropylhexa-2,5-dienoate-CoA ligase (rxn11669): ATP + CoA + trans-2-Methyl-5-isopropylhexa-2,5-dienoic acid <=> PPi + AMP + trans-2-Methyl-5-isopropylhexa-2,5-dienoyl-CoA. EC 6.2.1.-; dG'0 -2.8 +/- 0.4 kcal/mol (eQuilibrator)
58. trans-2-Methyl-5-isopropylhexa-2,5-dienoyl-CoA hydro-lyase (rxn04275): H2O + trans-2-Methyl-5-isopropylhexa-2,5-dienoyl-CoA <=> 3-Hydroxy-2,6-dimethyl-5-methylene-heptanoyl-CoA. EC 4.2.1.17; dG'0 0.2 +/- 0.5 kcal/mol (eQuilibrator)
59. alpha-Pinene monooxygenase (rxn14086): O2 + 2 H+ + alpha-Pinene + 2 e- <=> H2O + Pinocarveol. EC 1.14.-.-
60. Pinocarveol dehydrogenase (rxn04268): Pinocarveol => 2 H+ + Pinocarvone. EC 1.1.-.-; dG'0 -11.3 +/- 0.6 kcal/mol (eQuilibrator)
61. alpha-Pinene monooxygenase (rxn15610): O2 + 2 H+ + (+)-alpha-Pinene + 2 e- <=> H2O + Pinocarveol. EC 1.14.-.-
62. alpha-Pinene monooxygenase (rxn15612): NADH + O2 + H+ + (+)-alpha-Pinene => H2O + NAD + alpha-Pinene-oxide. EC 1.14.13.-
63. (S)-limonene,NADH:oxygen oxidoreductase (rxn16222): NADH + O2 + H+ + Limonene => H2O + NAD + (4S)-Limonene-1,2-epoxide. EC 1.14.13.107
64. limonene-1,2-epoxide hydrolase (rxn16224): H2O + (4S)-Limonene-1,2-epoxide <=> (1R,2R,4S)-Limonene-1,2-diol. EC 3.3.2.8
65. (1R,2R,4S)-menth-8-ene-1,2-diol:NAD+ 2-oxidoreductase (rxn16225): NAD + (1R,2R,4S)-Limonene-1,2-diol <=> NADH + H+ + (1R,4S)-1-Hydroxy-2-oxolimonene. EC 1.1.1.297; dG'0 2.2 +/- 0.4 kcal/mol (eQuilibrator)
66. (1R,4S)-1-hydroxymenth-8-en-2-one,NADPH:oxygen oxidoreductase (rxn16227): NADPH + O2 + H+ + (1R,4S)-1-Hydroxy-2-oxolimonene => H2O + NADP + (4S)-7-Hydroxy-4-isopropenyl-7-methyl-2-oxo-oxepanone. EC 1.14.13.105
67. R09391 (rxn16228): (4S)-7-Hydroxy-4-isopropenyl-7-methyl-2-oxo-oxepanone => H+ + (3S)-3-Isopropenyl-6-oxoheptanoate. EC 1.14.13.105
68. R06397 (rxn04263): (3S)-3-Isopropenyl-6-oxoheptanoate => (3S)-3-Isopropenyl-6-oxoheptanoyl-CoA. EC 6.2.1.-
69. (S)-limonene,NADPH:oxygen oxidoreductase (rxn16226): NADPH + O2 + H+ + Limonene => H2O + NADP + (4S)-Limonene-1,2-epoxide. EC 1.14.13.107
70. limonene,NADPH:oxygen oxidoreductase (rxn16230): NADPH + O2 + H+ + (+)-Limonene => H2O + NADP + Limonene oxide. EC 1.14.13.107
71. unnamed reaction (rxn39693): (4S,6S)-cis-Carveol => 2 H+ + (+)-(S)-Carvone. dG'0 -11.3 +/- 0.6 kcal/mol (eQuilibrator)
72. carvone reductase (rxn39692): AH2 + (+)-(S)-Carvone <=> (1R,4S)-Iso-dihydrocarvone + A
73. NADPH:oxygen oxidoreductase (rxn04253): (1R,4S)-Iso-dihydrocarvone => (4S,7R)-4-Isopropenyl-7-methyl-2-oxo-oxepanone. EC 1.14.13.105
74. 4-isopropenyl-7-methyloxepan-2-one lactonohydrolase (rxn14136): H2O + (4S,7R)-4-Isopropenyl-7-methyl-2-oxo-oxepanone => H+ + (3S)-6-Hydroxy-3-isopropenyl-heptanoate. EC 3.1.1.83
75. R06395 (rxn04261): (3S)-6-Hydroxy-3-isopropenyl-heptanoate => 2 H+ + (3S)-3-Isopropenyl-6-oxoheptanoate. dG'0 -7.1 +/- 0.5 kcal/mol (eQuilibrator)
76. menth-8-en-2-ol:NAD+ oxidoreductase (rxn39694): NAD + (1R,2R,4R)-Dihydrocarveol <=> NADH + H+ + (1R,4R)-Dihydrocarvone. dG'0 2.2 +/- 0.4 kcal/mol (eQuilibrator)
77. menth-8-en-2-ol:NAD+ oxidoreductase (rxn39696): NAD + (1R,2S,4R)-Neo-dihydrocarveol <=> NADH + H+ + (1R,4R)-Dihydrocarvone. EC 1.1.1.296; dG'0 2.2 +/- 0.4 kcal/mol (eQuilibrator)
78. menth-8-en-2-ol:NAD+ oxidoreductase (rxn39695): NAD + (1R,2R,4S)-Iso-dihydrocarveol <=> NADH + H+ + (1R,4S)-Iso-dihydrocarvone. dG'0 2.2 +/- 0.4 kcal/mol (eQuilibrator)
79. NADPH:oxygen oxidoreductase (rxn39703): NADPH + O2 + H+ + (1R,4S)-Iso-dihydrocarvone => H2O + NADP + (4S,7R)-4-Isopropenyl-7-methyl-2-oxo-oxepanone
80. menth-8-en-2-ol:NAD+ oxidoreductase (rxn39697): NAD + (1R,2S,4S)- Neoiso-dihydrocarveol <=> NADH + H+ + (1R,4S)-Iso-dihydrocarvone. dG'0 2.2 +/- 0.4 kcal/mol (eQuilibrator)
81. alpha-Pinene monooxygenase (rxn39712): O2 + 2 H+ + 2 e- + alpha-Pinene <=> H2O + Pinocarveol
82. alpha-Pinene monooxygenase (rxn39713): NADH + O2 + H+ + alpha-Pinene => H2O + NAD + alpha-Pinene-oxide
83. R06371 (rxn04238): H2O + 4-Isopropenyl-2-oxy-cyclohexanecarboxyl-CoA <=> H+ + 3-Isopropenylpimelyl-CoA. EC 3.7.1.-
84. R06370 (rxn07103): 2-Hydroxy-4-isopropenylcyclohexane-1-carboxyl-CoA + A <=> 4-Isopropenyl-2-oxy-cyclohexanecarboxyl-CoA + AH2. EC 1.1.-.-
85. alpha-Pinene dehydrogenase (rxn07105): alpha-Pinene + AH2 <=> H2O + Myrtenol + A. EC 1.14.-.-
86. Myrtenol dehydrogenase (rxn07106): O2 + Myrtenol + A <=> 2 H2O + Myrtenal + AH2. EC 1.1.-.-
87. Myrtenal dehydrogenase (rxn07107): H2O + Myrtenal + A <=> Myrtenic acid + AH2. EC 1.2.-.-
88. alpha-Pinene dehydrogenase (rxn15608): (+)-alpha-Pinene + AH2 <=> H2O + Myrtenol + A. EC 1.14.-.-
89. R09392 (rxn16229): (4R)-7-Hydroxy-4-isopropenyl-7-methyl-2-oxo-oxepanone => H+ + (3R)-3-Isopropenyl-6-oxoheptanoate. EC 1.14.13.105
90. (+)-trans-carveol: NAD+ oxidoreductase (rxn39608): NAD + (+)-trans-Carveol <=> NADH + H+ + (+)-(S)-Carvone. EC 1.1.1.275; dG'0 2.2 +/- 0.4 kcal/mol (eQuilibrator)
91. (1S,2S,4R)-menth-8-ene-1,2-diol:NAD+ 2-oxidoreductase (rxn39709): NAD + Limonene-1,2-diol <=> NADH + H+ + (1S,4R)-1-Hydroxy-2-oxolimonene. EC 1.1.1.297; dG'0 2.2 +/- 0.4 kcal/mol (eQuilibrator)
92. (1S,4R)-1-hydroxymenth-8-en-2-one,NADPH:oxygen oxidoreductase (rxn39710): NADPH + O2 + H+ + (1S,4R)-1-Hydroxy-2-oxolimonene => H2O + NADP + (4R)-7-Hydroxy-4-isopropenyl-7-methyl-2-oxo-oxepanone
93. alpha-Pinene dehydrogenase (rxn39711): O2 + AH2 + alpha-Pinene <=> H2O + Myrtenol + A